Demonstration of the TNF signaling pathway and the target to be tested
Mechanistic investigation of the ameliorative effect of liquiritin on hypoxia/reoxygenation‑induced cardiomyocyte injury based on network pharmacology and in vitro validation. Haoying Li, et al. Exp Ther Med. 2024 Mar;27(3). PMC10867724, F4

Demonstration of the TNF signaling pathway and the target to be tested. TNFR1, TNF-α receptor type 1; NF-κB, nuclear factor kappa-B; MMP9, Matrix metalloproteinase-9

Possible Homo sapiens genes, matched automatically to the figure's text: TNF, TRADD, NEB, CYLD, ITCH, FADD, CASP3, MLKL, TRAF2, CSE1L, TW, JUN, NOD2, SELE
